Pathway: spermidine biosynthesis
Organism: Salmonella arizonae (strain ATCC BAA-731 / CDC346-86 / RSK2980)

Class: Amine and polyamine biosynthesis

Sub-pathway: spermidine from putrescine
Step 1 of 1: Polyamine aminopropyltransferase, gene speE (SARI_02828), UniProt A9MPN3, EC 2.5.1.16
  S-adenosyl 3-(methylsulfanyl)propylamine + putrescine = S-methyl-5'-thioadenosine + spermidine + H(+) [RHEA:12721]
  Location: Cytoplasm
  Evidence for the pathway: by sequence model
